MNXR203345: reaction in the MetaNetX namespace

Reaction: a 5'-end dephospho-2'-deoxyribonucleoside in single-stranded DNA (MNXM1563471) + a 2'-deoxyribonucleoside 3'-phosphate (MNXM34215) = a 5'-end 5'-dephospho-2'-deoxyribonucleotidyl-2'-deoxyribonucleotide in single-stranded DNA (MNXM1563472) + H2O (WATER)
Not balanced or not checked.
Compounds:
- a 5'-end dephospho-2'-deoxyribonucleoside in single-stranded DNA (MNXM1563471; rheaG:19701)
- a 2'-deoxyribonucleoside 3'-phosphate (MNXM34215; chebi:131705), C5H8O6P*, charge -2, SMILES [*][C@H]1C[C@H](OP(=O)([O-])[O-])[C@@H](CO)O1
- a 5'-end 5'-dephospho-2'-deoxyribonucleotidyl-2'-deoxyribonucleotide in single-stranded DNA (MNXM1563472; rheaG:19702)
- H2O (WATER; mnx:WATER), H2O, charge 0, SMILES [H]O[H]

The same reaction in each source database:
- Rhea 81379: a 5'-end 5'-dephospho-2'-deoxyribonucleotidyl-2'-deoxyribonucleotide in single-stranded DNA + H2O = a 5'-end dephospho-2'-deoxyribonucleoside in single-stranded DNA + a 2'-deoxyribonucleoside 3'-phosphate + H(+)
